tRNAPhe-Containing-wyosine-37 (cpd36267) in ModelSEED biochemistry

formula C14H15N5O11P2R2, charge -2; SMILES *OP(=O)([O-])OC[C@H]1O[C@@H](n2cnc3c(=O)n4cc(C)nc4n(C)c32)[C@H](O)[C@@H]1OP(=O)([O-])O*

Synonyms: imG37 in tRNAPhe; wyosine37 in tRNAPhe

MetaCyc tRNAPhe-Containing-wyosine-37

Formed in:
- S-Adenosyl-L-methionine + tRNAPhe-Containing-4-demethylwyosine-37 <=> S-Adenosyl-homocysteine + H+ + tRNAPhe-Containing-wyosine-37 (rxn45742)
Consumed in:
- S-Adenosyl-L-methionine + tRNAPhe-Containing-wyosine-37 <=> S-Adenosyl-homocysteine + H+ + tRNAPhe-Containing-methylwyosine-37 (rxn47221)